Organism: Homo sapiens

Regulation collected from pathway and interaction resources:
Signalling regulators without a cited paper, each activates [this gene product]: DYRK1B [Wang]
Transcription factors without a cited paper, each regulates transcription of [this gene product]: STAT1 [KEGG, PAZAR, DoRothEA confidence A]

Intercellular roles and location: intracellular

Target: ZNF519
Identifier: Q8TB69
Protein name: Zinc finger protein 519